Kidney dysfunction by decreased thyroid hormone
Organism: Homo sapiens. WikiPathways WP5670.
Classified as: kidney disease pathway; thyroid follicular cell

Molecular Adverse Outcome Pathway for AOP 128, "Kidney dysfunction by decreased thyroid hormone". Key Event nodes and the relationships between them are from AOP-Wiki RDF 97191db (2026-08-01); the green pathway nodes are the molecular pathways mapped to each Key Event and approved in the molAOP Builder (snapshot 2026-08-13).

Interactions:
- KE277: Thyroid hormone synthesis, Decreased is linked to [Thyroxine (thyroid hormone) production]
- KE277: Thyroid hormone synthesis, Decreased -> KE281: Thyroxine (T4) in serum, Decreased
- KE277: Thyroid hormone synthesis, Decreased -> KE813: Increased, Serum creatinine
- KE281: Thyroxine (T4) in serum, Decreased is linked to [Thyroxine (thyroid hormone) production]
- KE281: Thyroxine (T4) in serum, Decreased -> KE818: Occurrence, Cytoplasmic vacuolization (Renal tubule)
- KE281: Thyroxine (T4) in serum, Decreased -> KE823: Occurrence, Cystic dilatation (renal tubule)
- KE281: Thyroxine (T4) in serum, Decreased -> KE824: Occurrence, Cytoplasmic vacuolization (podocyte)
- KE818: Occurrence, Cytoplasmic vacuolization (Renal tubule) -> KE819: Decreased, Glomerular filtration
- KE818: Occurrence, Cytoplasmic vacuolization (Renal tubule) -> KE821: Decreased, Sodium reabsorption
- KE818: Occurrence, Cytoplasmic vacuolization (Renal tubule) -> KE820: Decreased, Renal plasma flow
- KE818: Occurrence, Cytoplasmic vacuolization (Renal tubule) -> KE825: Decreased, Renal ability to dilute urine
- KE819: Decreased, Glomerular filtration is linked to [Primary focal segmental glomerulosclerosis (FSGS)]
- KE819: Decreased, Glomerular filtration -> KE814: Occurrence, Kidney toxicity
- KE821: Decreased, Sodium reabsorption is linked to [Proximal tubule transport]
- KE821: Decreased, Sodium reabsorption -> KE814: Occurrence, Kidney toxicity
- KE820: Decreased, Renal plasma flow -> KE814: Occurrence, Kidney toxicity
- KE825: Decreased, Renal ability to dilute urine -> KE814: Occurrence, Kidney toxicity
- KE823: Occurrence, Cystic dilatation (renal tubule) -> KE819: Decreased, Glomerular filtration
- KE823: Occurrence, Cystic dilatation (renal tubule) -> KE821: Decreased, Sodium reabsorption
- KE823: Occurrence, Cystic dilatation (renal tubule) -> KE820: Decreased, Renal plasma flow
- KE823: Occurrence, Cystic dilatation (renal tubule) -> KE825: Decreased, Renal ability to dilute urine
- KE824: Occurrence, Cytoplasmic vacuolization (podocyte) -> KE819: Decreased, Glomerular filtration
- KE824: Occurrence, Cytoplasmic vacuolization (podocyte) -> KE821: Decreased, Sodium reabsorption
- KE824: Occurrence, Cytoplasmic vacuolization (podocyte) -> KE820: Decreased, Renal plasma flow
- KE824: Occurrence, Cytoplasmic vacuolization (podocyte) -> KE825: Decreased, Renal ability to dilute urine
- KE813: Increased, Serum creatinine -> KE818: Occurrence, Cytoplasmic vacuolization (Renal tubule)
- KE813: Increased, Serum creatinine -> KE823: Occurrence, Cystic dilatation (renal tubule)
- KE813: Increased, Serum creatinine -> KE824: Occurrence, Cytoplasmic vacuolization (podocyte)

Linked pathways: Primary focal segmental glomerulosclerosis (FSGS); Thyroxine (thyroid hormone) production; Proximal tubule transport
Notes on components:
- [Primary focal segmental glomerulosclerosis (FSGS)]: molAOP Builder mapping: medium confidence, causative connection; assessment relationship=None, basis=None, specificity=None, coverage=None; approved 2026-03-01T12:25:15.125934
- [Thyroxine (thyroid hormone) production]: molAOP Builder mapping: high confidence, other connection; assessment relationship=bidirectional, basis=known, specificity=specific, coverage=complete; approved 2026-08-10T12:03:55.616057
- [Thyroxine (thyroid hormone) production]: molAOP Builder mapping: high confidence, causative connection; assessment relationship=None, basis=None, specificity=None, coverage=None; approved 2026-03-03T08:48:33.834124
- [Proximal tubule transport]: molAOP Builder mapping: medium confidence, causative connection; assessment relationship=causative, basis=known, specificity=includes, coverage=minor; approved 2026-08-11T11:48:40.749628
References:
- Martens M et al. (2022) Providing Adverse Outcome Pathways from the AOP-Wiki in a Semantic Web Format to Increase Usability and Accessibility of the Content Appl In Vitro Toxicol. PMID 35388368
- Martens M et al. (2018) Introducing WikiPathways as a Data-Source to Support Adverse Outcome Pathways for Regulatory Risk Assessment of Chemicals and Nanomaterials Front Genet. PMID 30622555